# FLT1-VEGF121 complex

Organism: Homo sapiens
Source: CORUM
Cell line: in vitro system
Purification: x-ray crystallography
Reference: PMID 22207738

The soluble FLT-1 receptor differentiated VEGF isoforms (165, 165/110, 110, and 121) with apparent affinities of 10, 30, 120, and 200 pM, respectively. Endothelial cell mitogenic potencies of VEGF110 and VEGF121 were decreased more than 100-fold compared to that of VEGF165 (PMID:8631822). All VEGF-A isoforms (VEGF121, VEGF145, VEGF165, VEGF189, VEGF206) except VEGF121 also bind to heparan sulfate or to heparin, a highly sulfated form of heparan sulfate . Heparin augments the interaction of VEGF165 with VEGFR2 and binds to VEGFR1 (PMID:20974861). VEGF-A121 is a splice variant of VEGFA.

Subunits (2):
- FLT1 (fms related receptor tyrosine kinase 1): Vascular endothelial growth factor receptor 1
- VEGFA (vascular endothelial growth factor A): Vascular endothelial growth factor A, long form

Synonyms: FLT1-VEGF-A121 complex; VEGFR1-VEGFA121 complex
Functions: angiogenesis; cell surface receptor protein tyrosine kinase signaling pathway; vascular endothelial growth factor signaling pathway; negative regulation of endothelial cell differentiation; vascular endothelial growth factor receptor signaling pathway
Drugs: Aflibercept forms a homogenous 1:1 complex with each VEGFA dimer thereby blocking not only the amino acids necessary for VEGFR1/R2 binding but also occludes the heparin-binding site on VEGF165 (PMID: 27234973). Bevacizumab binds to all isoforms of VEGFA. A single bevacizumab molecule can bind both active sites in a single VEGFA dimer and prevents interaction with VEGFR-1 and VEGFR-2 (PMID: 27234973; 24445500). The tyrosine kinase inhibitor axitinib is a selective inhibitor of VEGFR-1 (FLT1), -2 (KDR) and -3 (FLT4). Binding of axitinib to the kinase domain of VEGF receptors stabilizes an inactive conformation of the kinase, thus inhibiting signal transduction by VEGF (PMID: 19876699). Pazopanib (GW786034), is a multitargeted tyrosine kinase inhibitor targeting VEGFR-1, -2, and -3, PDGFR-A, -B, and c-Kit. Pazopanib binds to the ATP pocket of the tyrosine kinase on the internal domain of the receptor, inhibiting activation and downstream VEGFR signaling (PMID: 23359171). Sunitinib (SU11248) is a multitargeted tyrosine kinase inhibitor of VEGFR-1, -2, -3, PDGFRs, KIT, FLT3, RET and CSF-1R. Sunitinib binds to the ATP pocket of the tyrosine kinase on the internal domain of the receptor, inhibiting activation and downstream VEGFR signaling (PMID: 23359171). Nintedanib (BIBF 1120) is a multitargeted tyrosine kinase inhibitor which simultaneously acts on three key receptor families involved in angiogenesis: VEGFR1-3, PDGFRA,-B and FGFR1-4. Nintedanib binds to the ATP pocket of the tyrosine kinase on the internal domain of the receptor, inhibiting activation and downstream VEGFR signaling (PMID: 18559524, 23359171).
